Target: ABHD16B
Organism: Homo sapiens
Identifier: Q9H3Z7
Protein name: ABHD16B

Regulation collected from pathway and interaction resources:
1. E2F4 (Transcription factor E2F4) regulates transcription of ABHD16B [HTRIdb; PMID 17531812]

Intercellular roles and location: intracellular